(Z)-hept-4-enal + NAD(+) + H2O = (Z)-hept-4-enoate + NADH + 2 H(+)
Rhea reaction RHEA:88111

Participants:
- (Z)-hept-4-enal [(Z)-4-Heptenal]: CHEBI:195657; formula C7H12O, charge 0
- NAD(+) [NAD(1−)]: CHEBI:57540; formula C21H26N7O14P2, charge -1; SMILES NC(=O)c1ccc[n+]([C@@H]2O[C@H](COP(=O)([O-])OP(=O)([O-])OC[C@H]3O[C@@H](n4cnc5c(N)ncnc54)[C@H](O)[C@@H]3O)[C@@H](O)[C@H]2O)c1
- H2O [water]: CHEBI:15377; formula H2O, charge 0; SMILES O
- (Z)-hept-4-enoate [(4Z)-heptenoate]: CHEBI:747792; formula C7H11O2, charge -1
- NADH [NADH(2−)]: CHEBI:57945; formula C21H27N7O14P2, charge -2; SMILES NC(=O)C1=CN([C@@H]2O[C@H](COP(=O)([O-])OP(=O)([O-])OC[C@H]3O[C@@H](n4cnc5c(N)ncnc54)[C@H](O)[C@@H]3O)[C@@H](O)[C@H]2O)C=CC1
- 2 x H(+) [hydron]: CHEBI:15378; formula H, charge 1; SMILES [H+]
Status: approved, chemically balanced.
Specific form of: a medium-chain fatty aldehyde + NAD(+) + H2O = a medium-chain fatty acid + NADH + 2 H(+) (RHEA:69763)

Enzymes curated in Swiss-Prot (15 proteins, 11 organisms):
- Homo sapiens (Human): ALDH1A1, Aldehyde dehydrogenase 1A1 (P00352; physiological direction left-to-right; experimental; PMID:36966166); ALDH3A1, Aldehyde dehydrogenase 3A1 (P30838; physiological direction left-to-right; experimental; PMID:36966166)
- Bos taurus (Bovine): ALDH3A1, Aldehyde dehydrogenase 3A1 (P30907; physiological direction left-to-right; by similarity); ALDH1A1, Aldehyde dehydrogenase 1A1 (P48644; physiological direction left-to-right; by similarity)
- Canis lupus familiaris (Dog) (Canis familiaris): ALDH3A1, Aldehyde dehydrogenase 3A1 (A3RF36; physiological direction left-to-right; by similarity)
- Equus caballus (Horse): ALDH1A1, Aldehyde dehydrogenase 1A1 (P15437; physiological direction left-to-right; by similarity)
- Gallus gallus (Chicken): ALDH1A1, Aldehyde dehydrogenase 1A1 (P27463; physiological direction left-to-right; by similarity)
- Macaca fascicularis (Crab-eating macaque) (Cynomolgus monkey): ALDH1A1, Aldehyde dehydrogenase 1A1 (Q8HYE4; physiological direction left-to-right; by similarity)
- Mesocricetus auratus (Golden hamster): ALDH1A1, Aldehyde dehydrogenase 1A1 (P86886; physiological direction left-to-right; by similarity)
- Mus musculus (Mouse): Aldh1a1, Aldehyde dehydrogenase 1A1 (P24549; physiological direction left-to-right; by similarity); Aldh3a1, Aldehyde dehydrogenase 3A1 (P47739; physiological direction left-to-right; by similarity)
- Oryctolagus cuniculus (Rabbit): ALDH1A1, Aldehyde dehydrogenase 1A1 (Q8MI17; physiological direction left-to-right; by similarity)
- Ovis aries (Sheep): ALDH1A1, Aldehyde dehydrogenase 1A1 (P51977; physiological direction left-to-right; by similarity)
- Rattus norvegicus (Rat): Aldh3a1, Aldehyde dehydrogenase 3A1 (P11883; physiological direction left-to-right; by similarity); Aldh1a1, Aldehyde dehydrogenase 1A1 (P51647; physiological direction left-to-right; by similarity)

Literature: PMID:36966166
